Organism: Homo sapiens
Source: UniProt family, family

Members (9):
1. CPNE1, CPNE2, CPNE3, CPNE4, CPNE5, CPNE6, CPNE7, CPNE8, CPNE9

Category: Copine